# IL1RL1
Type: protein
Organism: Homo sapiens
Identifier: Q01638
Protein name: Interleukin-1 receptor-like 1

Curated causal relations that act on it:
IL33 (Interleukin-33) up-regulates the activity of IL1RL1 by binding.
  Evidence (PMID 16286016; Homo sapiens, Th2 cell): We report a member of the IL-1 family, IL-33, which mediates its biological effects via IL-1 receptor ST 2, activates NF-kappaB and MAP kinases, and drives production of T(H)2-associated cytokines from in vitro polarized T(H)2 cells. In vivo, IL-33 induces the expression of IL-4, IL-5, and IL-13 and leads to severe pathological changes in mucosal organs.The binding of IL-33 to cells that express ST2 results in the activation of NF-κB and MAP kinases. Administration of purified IL-33 either in vitro or in vivo leads to the production of TH2-associated cytokines.